L-tryptophan:FADH2 oxidoreductase (6-halogenating)
KEGG reaction R12032

Equation:
L-Tryptophan + FADH2 + Cl- + Oxygen + H+ <=> 6-Chloro-L-tryptophan + FAD + 2 H2O

Compounds:
  H2O (C00001, H2O)
  Oxygen (C00007, O2)
  FAD (C00016, C27H33N9O15P2)
  L-Tryptophan (C00078, C11H12N2O2)
  H+ (C00080, H)
  Cl- (C00698, Cl)
  FADH2 (C01352, C27H35N9O15P2)
  6-Chloro-L-tryptophan (C21866, C11H11ClN2O2)

Substrate-product pairs:
  L-Tryptophan / 6-Chloro-L-tryptophan (RC01637)

Enzymes:
  tryptophan 6-halogenase (EC 1.14.19.59)
